Automatic matches of the figure's words to Homo sapiens gene names (unchecked): APC, IL5, CD4

Caption: NF-κB in conventional T-cell activation. TCR-dependent activation of naïve CD4 and CD8 T cells by antigen presenting cells (APC) leads to T-cell activation, division, and effector T-cell differentiation. The various CD4 T helper cell subsets and CD8 cytotoxic T lymphocytes that develop in response to different cytokine and costimulatory signals delivered by APC and T cells undergo rapid antigen-driven expansion during the course of an infection. Following pathogen elimination, most effector T cells undergo activation-induced cell death, with the few surviving antigen-specific T cells differentiating into long-lived memory cells. Highlighted are roles for NF-κB in APC function, T-cell activation, CD4 Th differentiation, and T-cell survival and proliferation.
Paper: Roles of the NF-κB Pathway in Lymphocyte Development and Function. Steve Gerondakis, et al. Cold Spring Harb Perspect Biol. 2010 May;2(5):a000182. PMC2857169, F5
Pathway figure: NFKB in conventional T-cell activation
